Reaction: Hydrogen sulfide + O-Phospho-L-serine <-> Phosphate + L-Cysteine (SABIO-RK)

Aeropyrum pernix: cysteine synthase (EC 2.5.1.47), cysO (Q9YBL2). Source: A novel O-phospho-L-serine sulfhydrylation reaction catalyzed by O-acetylserine sulfhydrylase from Aeropyrum pernix K1 (PMID 12965218).
  - Hydrogen sulfide + O-Phospho-L-serine => L-Cysteine + Phosphate; rate law Ping Pong Bi Bi; recombinant; pH 7.6, 60 °C; concentration(unknown compound) 0.00038 mg/ml, Km(O-Phospho-L-serine) 0.2 M, concentration(Hydrogen sulfide) 0.0004 to 0.003 M, concentration(O-Phospho-L-serine) 0.014 to 0.08 M, Km(Hydrogen sulfide) 0.005 M, kcat 3050 s^-1
  - Hydrogen sulfide + O-Phospho-L-serine => Phosphate + L-Cysteine; rate law Ping Pong Bi Bi; recombinant; pH 7.6, 85 °C; concentration(unknown compound) 0.00018 mg/ml, kcat 1.4e+04 s^-1, concentration(Hydrogen sulfide) 0.0004 to 0.003 M, Km(O-Phospho-L-serine) 0.25 M, Km(Hydrogen sulfide) 0.0125 M, concentration(O-Phospho-L-serine) 0.014 to 0.08 M